A KEGG ortholog group

[Pathways]
- Mannose type O-glycan biosynthesis (map00515)
- Metabolic pathways (map01100)

[Functional classification]
- KEGG Orthology (KO) > Brite Hierarchies > Protein families: metabolism > Glycosyltransferases
- Glycosyltransferases > Unclassified > Sulfotransferases

Name of this ortholog: carbohydrate 3-sulfotransferase 10
KEGG ortholog K09674
Symbol: CHST10
EC: 2.8.2.-

[Genes in model organisms]
- Homo sapiens (human): CHST10
- Mus musculus (house mouse): Chst10
- Rattus norvegicus (rat): Chst10
- Danio rerio (zebrafish): chst10

[References]
- Ong E et al. Expression cloning of a human sulfotransferase that directs the synthesis of the HNK-1 glycan on the neural cell adhesion molecule and glycolipids. J Biol Chem 273:5190-5 (1998) PMID:9478973
